Data on one enzyme class from the literature (BRENDA)
Reaction: beta-amyrin + [reduced NADPH-hemoprotein reductase] + O2 = maniladiol + [oxidized NADPH-hemoprotein reductase] + H2O

Tamura, K.; Teranishi, Y.; Ueda, S.; Suzuki, H.; Kawano, N.; Yoshimatsu, K.; Saito, K.; Kawahara, N.; Muranaka, T.; Seki, H. Cytochrome P450 monooxygenase CYP716A141 is a unique beta-amyrin C-16beta oxidase involved in triterpenoid saponin biosynthesis in Platycodon grandiflorus (2017), Plant Cell Physiol., 58, 874-884 .
Organisms: Platycodon grandiflorus
Substrates and products: beta-amyrin + [reduced NADPH-hemoprotein reductase] + O2 -> maniladiol + [oxidized NADPH-hemoprotein reductase] + H2O; enzyme catalyzes the hydroxylation of beta-amyrin at C-16beta, plus further oxidation at C-28 to cochalic acid as a minor reaction
Cofactors: cytochrome P450
Source tissue: root
Cloning: expression in Saccharomyces cerevisiae

Enzyme: EC 1.14.14.63: beta-amyrin 16beta-monooxygenase.
Class: Oxidoreductases > Acting on paired donors, with incorporation or reduction of molecular oxygen > With reduced flavin or flavoprotein as one donor, and incorporation of one atom of oxygen into the other donor
Synonyms: Beta-amyrin 16-oxidase, CYP716A141
MetaCyc pathways: avenacin A-1 biosynthesis
Tamura 2017, Protein: CYP716A141 (A0A1I9Q5Z0)
Tamura 2017, Names used: Beta-amyrin 16-oxidase; CYP716A141